Reaction: Ser-DPhe-Thi-Arg (MNXM1099816) + DArg-Arg-Pro-Hyp-Gly-Thi (MNXM1099817) = DArg-Arg-Pro-Hyp-Gly-Thi-Ser-DPhe-Thi-Arg (MNXM1099818) + H2O (WATER)
Not balanced or not checked.
Compounds:
- Ser-DPhe-Thi-Arg (MNXM1099816; sabiorkM:30323)
- DArg-Arg-Pro-Hyp-Gly-Thi (MNXM1099817; sabiorkM:30324)
- DArg-Arg-Pro-Hyp-Gly-Thi-Ser-DPhe-Thi-Arg (MNXM1099818; sabiorkM:30325)
- H2O (WATER; mnx:WATER), H2O, charge 0, SMILES [H]O[H]

The same reaction in each source database:
- SABIO-RK: H2O + DArg-Arg-Pro-Hyp-Gly-Thi-Ser-DPhe-Thi-Arg = Ser-DPhe-Thi-Arg + DArg-Arg-Pro-Hyp-Gly-Thi

Names: meprin A
EC numbers: 3.4.24.18 (meprin A)
Source identifiers: SABIO-RK 14490
MetaNetX MNXR172349
